Pathway figure: p21-Activated Kinase: Role in Gastrointestinal Cancer and Beyond
Paper: p21-Activated Kinase: Role in Gastrointestinal Cancer and Beyond. Xiaodong Li, et al. Cancers (Basel). 2022 Oct;14(19):4736. PMC9563254, F5
Possible Homo sapiens genes, matched automatically to the figure's text: CDH1, STAT3, SOX2, NANOG, MYC, CTNNB1, SMAD2, SMAD3, EGR1

Caption: PAK signaling in plasticity. (A) PAK and EMT. All of the PAK downstream proteins that are involved in EMT are listed in the corresponding boxes, and each following brackets indicate the sites of PAK phosphorylation. Overexpression of PAK leads to EMT, followed by invasion and metastasis, and after reaching the metastatic organ, PAK expression is decreased, and MET occurs. (B) PAK and stemness. The signaling pathway of PAK in the corresponding organ leads to a stem cell phenotype.
